ppp1caa (ZFIN:ZDB-GENE-040516-3)
GO-CAM causal activity model. Organism: Danio rerio.

Annotated activities:
- ppp1caa acts causally upstream of or within convergent extension [PMID 25159144]